hsa-miR-654-3p
Homo sapiens, miRTarBase

Content: experimentally tested microRNA to target interactions; genes are those of the organism named

Repressed targets with strong evidence (4):
- CDKN1A (cyclin dependent kinase inhibitor 1A): qRT-PCR, Luciferase reporter assay, Western blot; PMID 20190813
- HDGF (heparin binding growth factor): PAR-CLIP, luciferasereporterassay, westernblotting, qrt-pcr (site GUCAUAUAUAUCACCCAGACAUA); PMID 34233322
- PLK4 (polo like kinase 4): Luciferase reporter assay, Western blotting, Immunohistochemistry (IHC), qRT-PCR; PMID 32884289
- RHOBTB3 (Rho related BTB domain containing 3): Luciferase reporter assay, Western blotting, Immunohistochemistry (IHC), qRT-PCR, In situ hybridization; PMID 31928527

Weak evidence from HITS-CLIP, PMID 19536157 (2):
IFNGR2, PLEKHG4

Weak evidence from HITS-CLIP, PMID 21572407 (1):
DCAF4L1

Weak evidence from HITS-CLIP, PMID 23313552 (6):
ZNF578 NR4A3 GABPB1 ETS1 TFDP2 EMC8

Weak evidence from HITS-CLIP, PMID 23824327 (9):
ARL4C, BSDC1, CLN8, CYP24A1, FOXG1, LRCH1, RALY, TIPRL, ZNF610

Weak evidence from HITS-CLIP, PMID 27418678 (2):
KCNK10, SCYL3

Weak evidence from PAR-CLIP, HITS-CLIP, PMID 21572407 (2):
TRIM42 GABRG1

Weak evidence from PAR-CLIP, PMID 20371350 (4):
- PKIA (cAMP-dependent protein kinase inhibitor alpha)
- H2AZ1 (H2A.Z variant histone 1)
- ERGIC2 (ERGIC and golgi 2)
- BTF3L4 (basic transcription factor 3 like 4)

Weak evidence from PAR-CLIP, PMID 21572407 (8):
CCDC83, DECR1, ENTPD1, EXT1, GJD3, MYLIP, PRSS21, RPF2

Weak evidence from PAR-CLIP, PMID 22012620 (8):
- ARGFX (arginine-fifty homeobox)
- FBXO47 (F-box protein 47)
- GMDS (GDP-mannose 4,6-dehydratase)
- KIAA1549L (KIAA1549 like)
- NHSL2 (NHS like 2)
- PMEPA1 (prostate transmembrane protein, androgen induced 1)
- POU2F1 (POU class 2 homeobox 1)
- PTBP2 (polypyrimidine tract binding protein 2)

Weak evidence from PAR-CLIP, PMID 22100165 (11):
AKT1, TMEM158, ZC3H12C, ZMAT3, CDKL2, HHLA2, TMPRSS15, ZNF652, ZNF562, ADRB1, SDC3

Weak evidence from PAR-CLIP, PMID 22291592 (1):
- CD300LB (CD300 molecule like family member b)

Weak evidence from PAR-CLIP, PMID 23446348 (9):
DDX55, DEPTOR, KIF18B, KRT222, LSM3, MAP7D1, NUCKS1, PDPK1, PRKCD

Weak evidence from PAR-CLIP, PMID 24398324 (1):
- SUMO1 (small ubiquitin like modifier 1)

Weak evidence from PAR-CLIP, PMID 26701625 (2):
ACTN4, NR6A1

Weak evidence from PAR-CLIP, PMID 27292025 (1):
ELK4

Weak evidence from qRT-PCR, PMID 24974767 (1):
EXOG
